Pathway figure: Regulation of intracellular GPCR (including A2C-ARs) activity
Paper: INTRACELLULAR α2C-ADRENOCEPTORS: STORAGE DEPOT, STUNTED DEVELOPMENT OR SIGNALING DOMAIN?. Maqsood A Chotani, et al. Biochim Biophys Acta. ;1813(8):1495-1503. PMC3123388, F1

Caption: Regulation of intracellular GPCR (including α2C-ARs) activity. Newly synthesized GPCRs can be retained in the ER as a result of misfolding and/or chaperone-linked quality control and retention/retrieval mechanisms (designated as red 5th and 6th transmembrane domains). Prolonged cooling, cell signaling or exogenous chaperones (chemical, pharmacological) can counteract quality control and chaperone-mediated retention of GPCRs in the ER, enabling transport of the receptors through the Golgi compartments. Receptor maturation is associated with alterations in the glycosylation of the proteins, and acquisition of EndoH-resistance (designated as changes in GPCR N-terminus). Mature GPCRs can be retained in the trans-Golgi compartment for rapid transport to the cell surface in response to cell signaling activated by acute cooling, and by agonists stimulating the same GPCR (homologous) or distinct GPCRs (heterologous sensitization). Intracellular receptors retained in the biosynthetic pathway can be activated by agonists capable of accessing the intracellular compartments (GPCR activation designated by starbursts). Cell surface receptors can also be translocated to the trans-Golgi compartment following phosphorylation (by GRKs, designated by red 3rd intracellular loop) and internalization via the endosomal pathway.
